EC 3.5.1.2: glutaminase (BRENDA) (part 9 of 10)
Reaction: L-glutamine + H2O = L-glutamate + NH3

pI:
- 4.9 (isoelectric focusing); Sporosarcina pasteurii [Klein 2002]
- 6.8 (calculated from amino acid sequence); Pseudomonas nitroreducens [Pu 2013]

pH stability:
- 3-8 (most stable at pH 5.0 and highly stable between pH 3.0 and 8.0 (more than 60% activity)); Bacillus amyloliquefaciens [Ye 2013]
- 4-10 (the enzyme is stable in the range of pH4.0-10.0 at 30°C for 16 h); Aspergillus sojae [Ito 2013]
- 5-10 (most stable at pH 8.0, 60-80% of maximal activity at pH 5.0-10.0, purified enzyme); Stenotrophomonas maltophilia [Wakayama 2005]
- 6.8-8; Pseudomonas chlororaphis subsp. aurantiaca [Lebedeva 1995]
- 7 (37°C, 93% loss of activity, stable in presence of 1 mM EDTA, 20% loss of activity in presence of 1 mM EGTA); Pseudomonas sp. [Abe 1974]
- 7-11 (stable at); Limosilactobacillus reuteri [Jeon 2009]
- 7.5-8 (30 min, 40°C, enzyme from strain RIB40, most stbale at); Aspergillus oryzae [Masuo 2005]
- 7.5-9 (stable); Micrococcus luteus [Nandakumar 1999]
- 8-11 (purified enzyme, stable); Bacillus sp. (in: Bacteria) [Kumar 2012]

Thermal stability:
- 10% NaCl enhances thermal stability of glutaminase I; Micrococcus luteus [Moriguchi 1994]
- 20-50 °C (the enzyme retains relative stability up to 95% from 20 to 35°C and 50% from 40 to 50°C for 30 min. The stability of enzyme decreases sharply at higher temperature); Bacillus cereus [Singh 2013]
- 30 °C (pH 7.5, 10 min, stable in absence of NaCl); Micrococcus luteus [Moriguchi 1994]
- 30 °C (stable for at least 2 h); Aspergillus oryzae [Bazaraa 2016]
- 35 °C (30 min, pH 7.5, the enzyme from strain RIB40 is stable); Aspergillus oryzae [Masuo 2005]
- 37 °C (pH 7.0, 93% loss of activity, stable in presence of 1 mM EDTA, 20% loss of activity in presence of 1 mM EGTA); Pseudomonas sp. [Abe 1974]
- 4 °C (low level of activity after partial purification at 4°C in absence of stabilizing ligands, warming at 24°C results in 2fold to 5fold increase in activity); Escherichia coli [Prusiner 1976]
- 40 °C (pH 7.5, 10 min, 10% NaCl, glutaminase I and II stable up to); Micrococcus luteus [Moriguchi 1994]
- 40-70 °C (free and immobilized enzymes retain 85% of their activity during a 45 min of incubation at 40°C and 50°C. Both L-glutaminase enzyme lose about 5% of their original activity at 70°C after 45 min); Trichoderma reesei [Karahan 2014]
- 50 °C (1 h, 91% residual activity); Aspergillus fumigatus [Dutta 2015]
- 50 °C (10 min, enzyme in whole kidney homogenate, phosphate-independent glutaminase is completly stable, phosphate-dependent glutaminase is completly denatured, preincubation with phosphate, phosphate-borate or bromothymol blue which induce aggregation of the enzyme molecules fully protects from heat inactivation); Rattus norvegicus [Kovacevic 1979]
- 50 °C (in presence of 1.71 M NaCl, stable up to); Micrococcus luteus [Nandakumar 1999]
- 50 °C (purified enzyme, 3 h, 100% stable); Bacillus sp. (in: Bacteria) [Kumar 2012]
- 50-70 °C (the enzyme is stable under 55°C and retains 40% activity at 60°C for 1 h, while activity is drastically reduced at 70°C); Bacillus amyloliquefaciens [Ye 2013]
- 60 °C (10 min, 70% remaining activity, purified enzyme); Stenotrophomonas maltophilia [Wakayama 2005]
- 60 °C (30 min at 60°C in the absence of the substrate has no effect on the activity of the partially purified enzyme); Penicillium palitans [Ali 2009]
- 60 °C (78% activity remains after incubation at 60°C for 30 min); Limosilactobacillus reuteri [Jeon 2009]
- 60 °C (78% activity remains after incubation for 10 min at 60°C); Limosilactobacillus reuteri [Jeon 2010]
- 70 °C (10 min, 50% remaining activity, purified enzyme); Stenotrophomonas maltophilia [Wakayama 2005]
- 70 °C (purified enzyme, 3 h, 50% activity remaining); Bacillus sp. (in: Bacteria) [Kumar 2012]
- 80 °C (purified enzyme, 3 h, 20% activity remaining); Bacillus sp. (in: Bacteria) [Kumar 2012]

Stability:
- enzyme shows high instability especially during the gel filtration step. Addition of 10% ethylene glycol as stabilizer; Limosilactobacillus reuteri [Jeon 2010]
- freezing and thawing produces a substantial loss of activity; Acinetobacter glutaminasificans [Holcenberg 1985]
- significant loss of activity upon freezing at -20°C and -80°C in presence and absence of 20% glycerol; Escherichia coli [Prusiner 1976]
- sodium borate is the most effective stabilizing agent against cold inactivation; Escherichia coli [Prusiner 1976]
- stabilized by MgCl2 and glycerol in addition to NaCl; Micrococcus luteus [Nandakumar 1999]
- the activity of immobilized enzyme immobilized on polyacrylic acid-Cu2+-matrix decreases 1.5fold compared to the free enzyme; Trichoderma reesei [Karahan 2014]
- the enzyme shows high activity (68%) in the presence of 20% (w/v) NaCl; Bacillus amyloliquefaciens [Ye 2013]

Storage:
- -20°C, stable for at least 1 year; Sus scrofa [Kvamme 1985]
- 0-5°C, 0.01 M potassium phosphate buffer, pH 7.2, containing 12.5% glycerol, little lose of activity; Pseudomonas aeruginosa [Soda 1972]
- 0-5°C, 0.01 M potassium phosphate buffer, pH 7.2, containing 12.5% glycerol, little loss of activity; Pseudomonas aeruginosa [Soda 1972]
- 0-5°C, pH 7.2, 10 mM Tris-HCl, 10% glycerol, 10 mM MgCl2, glutaminase I and II, stable for 1 month; Micrococcus luteus [Moriguchi 1994]
- 30°C, pH 7.5, purified recombinant enzyme, stable for up to 6 h; Bacillus licheniformis [Sinsuwan 2012]
- 4°C, free and immobilized enzyme at pH 8.0, 30 days, no loss of activity; Trichoderma reesei [Karahan 2014]
- 4°C, in presence of sodium borate, stable for 5 days; Escherichia coli [Prusiner 1976]
- 4ºC, T-phosphate buffer, pH 8.0, 1 mM dithiothreitol, very stable; Rattus norvegicus [Kenny 2003]
- 5°C, enzyme preparation as a lyophilized powder, indefinitely stable; Acinetobacter glutaminasificans [Holcenberg 1985]
- stable at -196°C (unstable at -80°C); Escherichia coli [Brown 2008]
- stable at -80?C; Bacillus subtilis [Brown 2008]
- stable at -80°C; Bacillus subtilis, Escherichia coli [Brown 2008]

Crystal structure:
- by addition of ammonium sulfate; Pseudomonas aeruginosa [Soda 1972]
- C-terminally truncated enzyme, hanging-drop, vapor-diffusion method at 25°C, X-ray diffraction structure determination and analysis at 2.4 resolution using multiple-wavelength anomalous dispersion, MAD; Micrococcus luteus [Yoshimune 2006]
- catalytic domain of isoform KGA in complex with 6-diazo-5-oxo-L-norleucine, hanging drop vapor diffusion method, using 0.1 M Bis-Tris propane (pH 7.2) and 1.8 M LiSO4; Homo sapiens [Thangavelu 2014]
- determination of the structures of the intact enzyme in the presence and in the absence of its product L-glutamate and its activator Tris, which activates the enzyme by 6fold, and in the presence of both; Micrococcus luteus [Yoshimune 2010]
- enzyme and its fragment containing about 80% of the protein, handing-drop vapour-diffusion method; Micrococcus luteus [Chantawannakul 2003]
- handing-drop vapor diffusion technique, at 18ΒΊC; Bacillus subtilis [Bauer 2004]
- molecular modeling of structure and docking with the substrate and potential inhibitors; Geobacillus thermodenitrificans [Shah 2019]
- phosphate- and L-glutamate-bound GAC, X-ray diffraction structure determination and analysis at 2.85 A and 2.80 A resolution, respectively; Homo sapiens [Cassago 2012]
- purified recombinant GAC free and in complex with inhibitor bis-2-(5-phenylacetimido-1,2,4,thiadiazol-2-yl)ethyl sulfide, hanging drop vapor diffusion, mixing of protein in 25 mM HEPES (pH 7.5), 200 mM NaCl, 5% glycerol, and 5 mM beta-ME, with reservoir solution containing 0.3 M magnesium chloride, 0.1 M Tris, pH 8.5, and 12% w/v PEG 4000, X-ray diffraction structure determination and analysis at 2.55 and 2.3 A resolution, respectively; Homo sapiens [DeLaBarre 2011]
- purified recombinant mature C-terminally His6-tagged wild-type enzyme, hanging drop vapor diffusion method, mixing 0.005 ml of 34 mg/ml protein in 20 mM NaHEPES, pH 7.0, with 0.005 ml of reservoir solution containing 1.2 M ammonium dihydrogen phosphate, and 0.1 M sodium citrate, pH 5.6, crystallization of wild-type pro-enzyme by sitting drop vapour diffusion, mixing 0.002 ml of 20 mg/ml pro-enzyme in 20 mM NaHEPES, pH 6.5, with 0.002 ml of reservoir solution containing 0.2 M ammonium citrate, pH 5.1, and 20% w/v PEG-3350, crystallization of mutant A47Q-1 by hanging drop vapour diffusion method, by mixing of 0.005 ml of 20 mg/ml protein in 20 mM ammonium tartrate, pH 6.7, with 0.005 ml of reservoir solution containing 0.2 M ammonium tartrate, pH 6.7, and 20% PEG 3350, and of mutant A47Q-2 by mixing 0.005 ml of 20 mg/ml protein in 20 mM sodium phosphate, pH 6.0, with 0.005 ml reservoir solution containing 0.2 M sodium tartrate, pH 8.6, and 20% w/v PEG 3350, 20°C, X-ray diffraction structure determination and analysis at 1.5-1.75 A resolution; Chryseobacterium proteolyticum [Hashizume 2011]

Cloning:
- expressed in Aspergillus oryzae strain RIB40 RP-1; Aspergillus sojae [Ito 2013]
- expressed in Escherichia coli; Rhizobium etli, Mus musculus [Huerta-Saquero 2004, Katt 2012]
- expressed in Escherichia coli BL21 (DE3)-RIL-Codon plus cells; Homo sapiens [Thangavelu 2014]
- expressed in Escherichia coli BL21(DE3) cells; Pseudomonas nitroreducens [Pu 2013]
- expressed in Escherichia coli C41(DE3)pLysS cells; Homo sapiens [Lee 2014]
- expression analysis of glutaminase isoenzymes in tumor cells by competitive RT-PCR, overview; Homo sapiens [Perez-Gomez 2005]
- expression in Escherichia coli; Bacillus subtilis, Rattus norvegicus, Micrococcus luteus, Arabidopsis thaliana, Geobacillus thermodenitrificans [Bauer 2004, Kenny 2003, Yano 2006, Tambasco-Studart 2007, Shah 2019]
- expression in Escherichia coli strain JM109; Micrococcus luteus [Yoshimune 2004]
- expression in yeast strain EGY48; Homo sapiens [Olalla 2001]
- expression of FLAG-tagged KGA in 293T cells; Homo sapiens [Buschdorf 2006]
- expression of GAC in Spodoptera frugiperda Sf9 cells; Homo sapiens [DeLaBarre 2011]
- expression of HA-tagged or FLAG-tagged wild-type and mutant kidney-type glutaminase in 293T cells; Homo sapiens [Thangavelu 2012]
- expression of wild-type and mutant enzymes in Escherichia coli strain JM109; Micrococcus luteus [Yoshimune 2006]
- gene AoglsA, from strain RIB40, DNA and amino acid sequence determination and analysis, functional overexpression in Saccharomyces cerevisiae cell wall and in Escherichia coli as soluble protein; Aspergillus oryzae [Masuo 2004]
- gene CagahA, DNA and amino acid sequence determination and analysis, phylogenetic analysis, expression in Saccharomyces cerevisiae strain INVSc; Naganishia albida [Ito 2011]
- gene CngahA, a single copy gene in the chromosomal DNA, DNA and amino acid sequence determination and analysis, phylogenetic analysis, expression in Saccharomyces cerevisiae strain INVSc; Papiliotrema flavescens [Ito 2011]
- gene glsA, expression of His10-tagged GlsA in Escherichia coli under the control of a ptac promoter; Bacillus licheniformis [Sinsuwan 2012]
- gene prgA, overexpression of C-terminally His6-tagged wild-type and mutant A47Q enzymes in Escherichia coli strain BL21(DE3) cytosol; Chryseobacterium proteolyticum [Hashizume 2011]
- gene trpG, expression of His-tagged wild-type TrpG and mutant TrpG variants T129F and T129A in Escherichia coli strain BL21(DE3)Rosetta; Thermotoga maritima [List 2012]
- GLS1 gene, cloning from genomic library, quantitative expression analysis; Mus musculus [Masson 2006]
- heterologously expressed in Lactobacillus plantarum KLB213 which exhibits a high salt-tolerance and Lactobacillus paracasei KLB58 which produces high amount of exopolysaccharide; Limosilactobacillus reuteri [Jeon 2009]
- high-expression in Escherichia coli; Micrococcus luteus [Chantawannakul 2003]
- human L-type isoform expressed in baculovirus yields functional recombinant enzyme in Sf9 insect cells. Recombinant human glutaminase is targeted to both mitochondria and nucleus, and in both locations the protein is catalytically active; Homo sapiens [Campos-Sandoval 2007]
- mouse nitrilase 2 is expressed as a His-tagged fusion protein in Escherichia coli and in HEK-293T cells; Mus musculus [Jaisson 2009]
- overexpression in Escherichia coli; Micrococcus luteus [Nandakumar 1999]
- overexpression of GLS2 reduces the growth of tumor cells and colony formation; Homo sapiens [Suzuki 2010]
- the L gene, encoding the liver-type isozyme, is cloned from a brain library and is located on chromosome 12, while the kidney-type isozyHomo sapiens [Marquez 2006]

Purification:
- acetone precipitation and carboxymethyl-methacrylate column chromatography; Alcaligenes faecalis [Pandian 2015]
- by centrifugation, lysis, nickel affinity chromatography; Bacillus subtilis [Bauer 2004]
- by two-step ammonium sulfate precipitation, hydrophobic interaction chromatography on phenyl-Sepharose, anion exchange chromatography on DEAE-cellulose, hydrophobic interaction chromatography on phenyl-Superose and anion exchange chromatography using Mono Q, 762fold; Sporosarcina pasteurii [Klein 2002]
- DEAE Sepharose column chromatography, hydroxyapatite column chromatography, and Sephacryl S200 gel filtration; Bacillus amyloliquefaciens [Ye 2013]
- DEAE-cellulose column chromatography; Bacillus cereus [Singh 2013]
- DEAE-Toyopearl column; Micrococcus luteus [Chantawannakul 2003]
- glutaminase B; Escherichia coli [Prusiner 1976]
- ion exchange column chromatography and gel filtration; Mus musculus [Katt 2012]
- native enzyme 250fold from strain NYW-81 to homogeneity by two steps of anion exchange chromatography, hydrophobic interaction and hydroxylapatite chromatography, and gel filtration; Stenotrophomonas maltophilia [Wakayama 2005]
- native enzyme from strain K-3 to homogeneity, recombinant enzyme from Escherichia coli strain JM109 by anion exchange chromatography to homogeneity; Micrococcus luteus [Yoshimune 2004]
- native enzyme, 49fold from cell-free extract by ammonium sulfate fractionation, anion exchange chromatography, and gel filtration, to homogeneity; Bacillus sp. (in: Bacteria) [Kumar 2012]
- Ni+-charged affinity column chromatography; Homo sapiens [Lee 2014]
- Ni-NTA column chromatpgraphy and gel filtration; Homo sapiens [Thangavelu 2014]
- Ni2+-NTA column chromatography; Pseudomonas nitroreducens [Pu 2013]
- partial; Rattus norvegicus [Patel 1984]
- partially from rat pancreas by preparation of islets of Langerhans; Rattus norvegicus [Baglietto-Vargas 2004]
- partially purified by heating and Sephadex G-100 gel filtration, 25% yield; Penicillium palitans [Ali 2009]
- partially purified, 21fold, 0.2% yield, protamine sulfate treatment, anion exchange chromatography, and gel filtration; Limosilactobacillus reuteri [Jeon 2010]
- purification of glutaminase I, partial purification of glutaminase II; Micrococcus luteus [Moriguchi 1994]
- recombinant C-terminally His6-tagged wild-type and mutant A47Q enzymes from Escherichia coli strain BL21(DE3) cytosol by nickel affinity chromatography; Chryseobacterium proteolyticum [Hashizume 2011]
- recombinant enzyme; Micrococcus luteus [Nandakumar 1999]
- recombinant enzyme 5.9fold from Escherichia coli by anion exchange, glutamine affinity, and hydrophobic interaction chromatography to homogeneity; Aspergillus oryzae [Masuo 2004]
- recombinant enzyme with N-terminal deletion and recombinant enzyme with N-terminal and C-terminal deletions, by nickel-affinity chromatography, 63fold and 113fold respectively; Rattus norvegicus [Kenny 2003]
- recombinant enzyme, by metal affinity chromatography; Rhizobium etli [Huerta-Saquero 2004]
- recombinant His-tagged TrpG, and mutant TrpG variants T129F and T129A from Escherichia coli strain BL21(DE3)Rosetta by heat treatment for 20 min at 60°C, nickel affinity chromatography, and anion exchange chromatography; Thermotoga maritima [List 2012]
- recombinant His10-tagged GlsA 2.7fold from Escherichia coli by nickel affinity chromatography to homogeneity; Bacillus licheniformis [Sinsuwan 2012]
- recombinant protein; Geobacillus thermodenitrificans [Shah 2019]
- recombinant wild-type and mutant enzymes from Escherichia coli strain JM109; Micrococcus luteus [Yoshimune 2006]
- recombinnat GAC from Spodoptera frugiperda Sf9 cells by nickel affinity chromatography; Homo sapiens [DeLaBarre 2011]
- using Ni-NTA chromatography; Mus musculus [Jaisson 2009]

Application:
- Streptomyces rimosus strain LG-10 is a candidate for industrial production of extracellular L-glutaminase; Streptomyces rimosus [Sivakumar 2006]
- food-processing industry, increases the amount of the savory flavoring L-glutamic acid; Micrococcus luteus [Chantawannakul 2003]
- production of enzymically hydrolyzed plant proteins to reach high glutamic acid yields; Lacticaseibacillus rhamnosus [Weingand-Ziade 2003]
- analysis (construction of a L-glutaminase enzyme reactor based on immobilization of enzyme onto bamboo sticks through a glutaraldehyde modification to achieve covalent bonding. L-glutaminase-bamboo exhibits improved enzymatic hydrolysis performances, including high hydrolysis efficiency, prolonged stability (14 days) and good reusability and can efficiently be uesd for inhibitor screening); Escherichia coli [Qiao 2019]
- food industry (microbial glutaminases are enzymes with emerging potential in both the food and the pharmaceutical industries, potential application for bioconversion of glutamine to flavor-enhancing glutamic acid); Bacillus licheniformis [Sinsuwan 2012]
- food industry (the enzyme is used in soy sauce fermentation); Bacillus amyloliquefaciens [Ye 2013]
- medicine (acivicin along with Escherichia coli glutaminase synergistically reduces in vitro proliferation and matrigel invasion of human MCF-7 and OAW-42 cells. Combination of acivicin with glutaminase may provide a better therapeutic option than either of them separately for treating human breast and ovarian cancer); Escherichia coli [Roy 2008]
- medicine (depresses some pro-inflammatory factors that occur during prolonged, exhaustive exercise); Homo sapiens [Castell 2004]
- medicine (enzyme therapy at the dose of 10 unit/mouse in ascites tumor bearing mice, elicits a reduction in tumor growth. At day 5, 10 and 15 it is reduced by 60%, 95% and 89% respectively. The life span of the enzyme treated mice increases significantly with respect to control mice); Mus musculus [Maity 1999]
- medicine (purified L-glutaminase has a high toxic effect on Hela and Hep G2 cell lines with an IC50 value 18 and 12 microg/ml, respectively, and a moderate cytotoxic effect on HCT-116 and MCF7 cells, with an IC50 value 44 and 58 microg/ml, respectively); Aspergillus flavus [Abu-Tahon 2019]
- medicine (strategy to overcome acquired erlotinib resistance in NSCLC by inhibiting glutaminase activity. Compound 968, an inhibitor of the glutaminase C, when combined with erlotinib potently inhibits the cell proliferation of erlotinib-resistant NSCLC cells HCC827ER and NCI-H1975. The combination of compound 968 and erlotinib decreases glutaminase C and EGFR protein expression and inhibits glutaminase C activity in HCC827ER cells. Compound 968 combined with erlotinib down-regulates the glutamine and glycolysis metabolism in erlotinib-resistant cells); Homo sapiens [Xie 2016]
- nutrition (the enzyme from Aspergillus oryzae is important in soy sauce fermentation); Aspergillus oryzae [Masuo 2005]
- nutrition (the enzyme is applicated in Japanese soy sauce fermentation); Stenotrophomonas maltophilia [Wakayama 2005]
- synthesis (optimal conditions for native enzyme production are pH 7.0,37°C and 0.3 % L-glutamine. Maltose (0.4 %, w/v) is best carbon source supplement); Bacillus cereus [More 2018]
- synthesis (the enzyme production is optimal with glucose as carbon source (33 U/ml), L-glutamine as nitrogen source (33.1 U/ml), at pH 7, 30°C and 0.1% NaCl); Streptomyces sp. [Desai 2016]

References:
[Kvamme 1985] Kvamme, E.; Torgner, I.A.A.; Svenneby, G. Glutaminase from mammalian tissues (1985), Methods Enzymol., 113, 241-256.
[Holcenberg 1985] Holcenberg, J.S. Glutaminase from Acinetobacter glutaminsificans (1985), Methods Enzymol., 113, 257-263.
[Patel 1984] Patel, M.; McGivan, J.D. Partial purification and properties of rat liver glutaminase (1984), Biochem. J., 220, 583-590.
[Kovacevic 1979] Kovacevic, Z.; Breberina, M.; Pavlovic, M.; Bajin, K. Molecular form and kinetic properties of phosphate-dependent glutaminase in the mitochondria isolated from the kidneys of normal and acidotic rats (1979), Biochim. Biophys. Acta, 567, 216-224.
[Prusiner 1976] Prusiner, S.; Davis, J.N.; Stadtman, E.R. Regulation of glutaminase B in Escherichia coli. I. Purification, properties, and cold lability (1976), J. Biol. Chem., 251, 3447-3456.
[Abe 1974] Abe, T.; Takenaka, O.; Inada, Y. Reinvestigation of the physicochemical and enzymic properties of L-glutaminase from Pseudomonas (1974), Biochim. Biophys. Acta, 358, 113-116.
[Moriguchi 1994] Moriguchi, M.; Sakai, K.; Tateyama, R.; Furuta, Y.; Wakayama, M. Isolation and characterization of salt-tolerant glutaminases from marine Micrococcus luteus K-3 (1994), J. Ferment. Bioeng., 77, 621-625.
[Nandakumar 1999] Nandakumar, R.; Wakayama, M.; Nagano, Y.; Kawamura, T.; Sakai, K.; Moriguchi, M. Overexpression of salt-tolerant glutaminase from Micrococcus luteus K-3 in Escherichia coli and its purification (1999), Protein Expr. Purif., 15, 155-161.
[Maity 1999] Maity, P.; Chakraborty, S.; Bhattacharya, P.; Sarkar, R. Isolation and purification of phosphate dependent glutaminase from sarcoma-180 tumor and its antineoplastic effects on murine model system (1999), J. Exp. Clin. Cancer Res., 18, 475-480.
[Chantawannakul 2003] Chantawannakul, P.; Yoshimune, K.; Shirakihara, Y.; Shiratori, A.; Wakayama, M.; Moriguchi, M. Crystallization and preliminary X-ray crystallographic studies of salt-tolerant glutaminase from Micrococcus luteus K-3 (2003), Acta Crystallogr. Sect. D, 59, 566-568.
[Huerta-Saquero 2004] Huerta-Saquero, A.; Calderon-Flores, A.; Diaz-Villasenor, A.; Du Pont, G.; Duran, S. Regulation of transcription and activity of Rhizobium etli glutaminase A (2004), Biochim. Biophys. Acta, 1673, 201-207.
[Weingand-Ziade 2003] Weingand-Ziade, A.; Gerber-Decombaz, C.; Affolter, M. Functional characterization of a salt- and thermotolerant glutaminase from Lactobacillus rhamnosus (2003), Enzyme Microb. Technol., 32, 862-867.
[Olalla 2001] Olalla, L.; Aledo, J.C.; Bannenberg, G.; Marquez, J. The C-terminus of human glutaminase L mediates association with PDZ domain-containing proteins (2001), FEBS Lett., 488, 116-122.
[Klein 2002] Klein, M.; Kaltwasser, H.; Jahns, T. Isolation of a novel, phosphate-activated glutaminase from Bacillus pasteurii (2002), FEMS Microbiol. Lett., 206, 63-67.
[Castell 2004] Castell, L.; Vance, C.; Abbott, R.; Marquez, J.; Eggleton, P. Granule localization of glutaminase in human neutrophils and the consequence of glutamine utilization for neutrophil activity (2004), J. Biol. Chem., 279, 13305-13310.
[Bauer 2004] Bauer, J.A.; Bennett, E.M.; Begley, T.P.; Ealick, S.E. Three-dimensional structure of YaaE from Bacillus subtilis, a glutaminase implicated in pyridoxal-5'-phosphate biosynthesis (2004), J. Biol. Chem., 279, 2704-2711.
[Kenny 2003] Kenny, J.; Bao, Y.; Hamm, B.; Taylor, L.; Toth, A.; Wagers, B.; Curthoys, N.P. Bacterial expression, purification, and characterization of rat kidney-type mitochondrial glutaminase (2003), Protein Expr. Purif., 31, 140-148.
[Soda 1972] Soda, K.; Oshima, M.; Yamamoto, T. Purification and properties of isozymes of glutaminase from Pseudomonas aeruginosa (1972), Biochem. Biophys. Res. Commun., 46, 1278-1284.
[Lebedeva 1995] Lebedeva, Z.I.; Berezov, T.T. Molecular and catalytic properties of bacterial glutamin-(asparagin-)ase (1995), Vestn. Akad. Med. Nauk SSSR, 2, 57-61.
[Yoshimune 2006] Yoshimune, K.; Shirakihara, Y.; Shiratori, A.; Wakayama, M.; Chantawannakul, P.; Moriguchi, M. Crystal structure of a major fragment of the salt-tolerant glutaminase from Micrococcus luteus K-3 (2006), Biochem. Biophys. Res. Commun., 346, 1118-1124.
[Baglietto-Vargas 2004] Baglietto-Vargas, D.; Lopez-Tellez, J.F.; Moreno-Gonzalez, I.; Gutierrez, A.; Aledo, J.C. Segregation of two glutaminase isoforms in islets of Langerhans (2004), Biochem. J., 381, 483-487.
[Perez-Gomez 2005] Perez-Gomez, C.; Campos-Sandoval, J.A.; Alonso, F.J.; Segura, J.A.; Manzanares, E.; Ruiz-Sanchez, P.; Gonzalez, M.E.; Marquez, J.; Mates, J.M. Co-expression of glutaminase K and L isoenzymes in human tumour cells (2005), Biochem. J., 386, 535-542.
[Yoshimune 2004] Yoshimune, K.; Yamashita, R.; Masuo, N.; Wakayama, M.; Moriguchi, M. Digestion by serine proteases enhances salt tolerance of glutaminase in the marine bacterium Micrococcus luteus K-3 (2004), Extremophiles, 8, 441-446.
[Sivakumar 2006] Sivakumar, K.; Sahu, M.K.; Manivel, P.R.; Kannan, L. Optimum conditions for L-glutaminase production by actinomycete strain isolated from estuarine fish, Chanos chanos (Forskal, 1775) (2006), Indian J. Exp. Biol., 44, 256-258.
[Masuo 2005] Masuo, N.; Yoshimune, K.; Ito, K.; Matsushima, K.; Koyama, Y.; Moriguchi, M. Micrococcus luteus K-3-type glutaminase from Aspergillus oryzae RIB40 is salt-tolerant (2005), J. Biosci. Bioeng., 100, 576-578.
[Buschdorf 2006] Buschdorf, J.P.; Li Chew, L.; Zhang, B.; Cao, Q.; Liang, F.Y.; Liou, Y.C.; Zhou, Y.T.; Low, B.C. Brain-specific BNIP-2-homology protein Caytaxin relocalises glutaminase to neurite terminals and reduces glutamate levels (2006), J. Cell Sci., 119, 3337-3350.
[Wakayama 2005] Wakayama, M.; Yamagata, T.; Kamemura, A.; Bootim, N.; Yano, S.; Tachiki, T.; Yoshimune, K.; Moriguchi, M. Characterization of salt-tolerant glutaminase from Stenotrophomonas maltophilia NYW-81 and its application in Japanese soy sauce fermentation (2005), J. Ind. Microbiol. Biotechnol., 32, 383-390.
[Masson 2006] Masson, J.; Darmon, M.; Conjard, A.; Chuhma, N.; Ropert, N.; Thoby-Brisson, M.; Foutz, A.S.; Parrot, S.; Miller, G.M.; Jorisch, R.; Polan, J.; Hamon, M.; Hen, R.; Rayport, S. Mice lacking brain/kidney phosphate-activated glutaminase have impaired glutamatergic synaptic transmission, altered breathing, disorganized goal-directed behavior and die shortly after birth (2006), J. Neurosci., 26, 4660-4671.
[Marquez 2006] Marquez, J.; de la Oliva, A.R.; Mates, J.M.; Segura, J.A.; Alonso, F.J. Glutaminase: a multifaceted protein not only involved in generating glutamate (2006), Neurochem. Int., 48, 465-471.
[Masuo 2004] Masuo, N.; Ito, K.; Yoshimune, K.; Hoshino, M.; Matsushima, K.; Koyama, Y.; Moriguchi, M. Molecular cloning, overexpression, and purification of Micrococcus luteus K-3-type glutaminase from Aspergillus oryzae RIB40 (2004), Protein Expr. Purif., 38, 272-278.
[Roy 2008] Roy, S.; Ghosh, S.; Mallick, P.; Maity, P. Acivicin with glutaminase regulates proliferation and invasion of human MCF-7 and OAW-42 cells-an in vitro study (2008), Indian J. Exp. Biol., 46, 22-26.
[Campos-Sandoval 2007] Campos-Sandoval, J.A.; Lopez de la Oliva, A.R.; Lobo, C.; Segura, J.A.; Mates, J.M.; Alonso, F.J.; Marquez, J. Expression of functional human glutaminase in baculovirus system: affinity purification, kinetic and molecular characterization (2007), Int. J. Biochem. Cell Biol., 39, 765-773.
[Yano 2006] Yano, S.; Kamemura, A.; Yoshimune, K.; Moriguchi, M.; Yamamoto, S.; Tachiki, T.; Wakayama, M. Analysis of essential amino acid residues for catalytic activity of glutaminase from Micrococcus luteus K-3 (2006), J. Biosci. Bioeng., 102, 362-364.
[Tambasco-Studart 2007] Tambasco-Studart, M.; Tews, I.; Amrhein, N.; Fitzpatrick, T.B. Functional analysis of PDX2 from Arabidopsis, a glutaminase involved in vitamin B6 biosynthesis (2007), Plant Physiol., 144, 915-925.
[Brown 2008] Brown, G.; Singer, A.; Proudfoot, M.; Skarina, T.; Kim, Y.; Chang, C.; Dementieva, I.; Kuznetsova, E.; Gonzalez, C.F.; Joachimiak, A.; Savchenko, A.; Yakunin, A.F. Functional and structural characterization of four glutaminases from Escherichia coli and Bacillus subtilis (2008), Biochemistry, 47, 5724-5735.
[Jeon 2009] Jeon, J.; Lee, H.; So, J. Glutaminase activity of Lactobacillus reuteri KCTC3594 and expression of the activity in other Lactobacillus spp. by introduction of the glutaminase gene (2009), Afr. J. Microbiol. Res., 3, 605-609.
[Jeon 2010] Jeon, J.M.; Lee, H.I.; Han, S.H.; Chang, C.S.; So, J.S. Partial purification and characterization of glutaminase from Lactobacillus reuteri KCTC3594 (2010), Appl. Biochem. Biotechnol., 162, 146-154.
[Jaisson 2009] Jaisson, S.; Veiga-da-Cunha, M.; Van Schaftingen, E. Molecular identification of omega-amidase, the enzyme that is functionally coupled with glutamine transaminases, as the putative tumor suppressor Nit2 (2009), Biochimie, 91, 1066-1071.
[Yoshimune 2010] Yoshimune, K.; Shirakihara, Y.; Wakayama, M.; Yumoto, I. Crystal structure of salt-tolerant glutaminase from Micrococcus luteus K-3 in the presence and absence of its product L-glutamate and its activator Tris (2010), FEBS J., 277, 738-748.
[Ali 2009] Ali, T.; Ali, N.; Mohamed, L. Glutamine amidohydrolase from Penicillium politans NRC 510 (2009), Pol. J. Food Nutr. Sci., 59, 211-217.
[Suzuki 2010] Suzuki, S.; Tanaka, T.; Poyurovsky, M.V.; Nagano, H.; Mayama, T.; Ohkubo, S.; Lokshin, M.; Hosokawa, H.; Nakayama, T.; Suzuki, Y.; Sugano, S.; Sato, E.; Nagao, T.; Yokote, K.; Tatsuno, I.; Prives, C. Phosphate-activated glutaminase (GLS2), a p53-inducible regulator of glutamine metabolism and reactive oxygen species (2010), Proc. Natl. Acad. Sci. USA, 107, 7461-7466.
[Kumar 2012] Kumar, L.; Singh, B.; Adhikari, D.K.; Mukherjee, J.; Ghosh, D. A temperature and salt-tolerant L-glutaminase from Gangotri region of uttarakhand himalaya: enzyme purification and characterization (2012), Appl. Biochem. Biotechnol., 166, 1723-1735.
[DeLaBarre 2011] DeLaBarre, B.; Gross, S.; Fang, C.; Gao, Y.; Jha, A.; Jiang, F.; Song J, J.; Wei, W.; Hurov, J.B. Full-length human glutaminase in complex with an allosteric inhibitor (2011), Biochemistry, 50, 10764-10770.
[List 2012] List, F.; Bocola, M.; Haeger, M.C.; Sterner, R. Constitutively active glutaminase variants provide insights into the activation mechanism of anthranilate synthase (2012), Biochemistry, 51, 2812-2818.
[Ito 2011] Ito, K.; Umitsuki, G.; Oguma, T.; Koyama, Y. Salt-tolerant and thermostable glutaminases of Cryptococcus species form a new glutaminase family (2011), Biosci. Biotechnol. Biochem., 75, 1317-1324.
[Hashizume 2011] Hashizume, R.; Maki, Y.; Mizutani, K.; Takahashi, N.; Matsubara, H.; Sugita, A.; Sato, K.; Yamaguchi, S.; Mikami, B. Crystal structures of protein glutaminase and its pro forms converted into enzyme-substrate complex (2011), J. Biol. Chem., 286, 38691-38702.
[Cassago 2012] Cassago, A.; Ferreira, A.P.; Ferreira, I.M.; Fornezari, C.; Gomes, E.R.; Greene, K.S.; Pereira, H.M.; Garratt, R.C.; Dias, S.M.; Ambrosio, A.L. Mitochondrial localization and structure-based phosphate activation mechanism of glutaminase C with implications for cancer metabolism (2012), Proc. Natl. Acad. Sci. USA, 109, 1092-1097.
[Thangavelu 2012] Thangavelu, K.; Pan, C.Q.; Karlberg, T.; Balaji, G.; Uttamchandani, M.; Suresh, V.; Schueler, H.; Low, B.C.; Sivaraman, J. Structural basis for the allosteric inhibitory mechanism of human kidney-type glutaminase (KGA) and its regulation by Raf-Mek-Erk signaling in cancer cell metabolism (2012), Proc. Natl. Acad. Sci. USA, 109, 7705-7710.
[Sinsuwan 2012] Sinsuwan, S.; Yongsawatdigul, J.; Chumseng, S.; Yamabhai, M. Efficient expression and purification of recombinant glutaminase from Bacillus licheniformis (GlsA) in Escherichia coli (2012), Protein Expr. Purif., 83, 52-58.
[Singh 2013] Singh, P.; Banik, R.M. Biochemical characterization and antitumor study of L-glutaminase from Bacillus cereus MTCC 1305 (2013), Appl. Biochem. Biotechnol., 171, 522-531.
[Ito 2013] Ito, K.; Hanya, Y.; Koyama, Y. Purification and characterization of a glutaminase enzyme accounting for the majority of glutaminase activity in Aspergillus sojae under solid-state culture (2013), Appl. Microbiol. Biotechnol., 97, 8581-8590.
[Karahan 2014] Karahan, M.; Karakus, E.; Buelbuel, D.; Ataci, N. Immobilization of glutaminase enzyme from Hypocria jecorina on polyacrylic acid: preparation and biochemical characterization (2014), Artif. Cells Nanomed. Biotechnol., 42, 262-267.
[Pu 2013] Pu, H.; Wang, Q.; Zhu, F.; Cao, X.; Xin, Y.; Luo, L.; Yin, Z. Cloning, expression of glutaminase from Pseudomonas nitroreducens and application to theanine synthesis (2013), Biocatal. Biotransform., 31, 1-7.
[Pandian 2015] Pandian, S.; Deepak, V.; Sivasubramaniam, S.; Nellaiah, H.; Sundar, K. Optimization and purification of anticancer enzyme L-glutaminase from Alcaligenes faecalis KLU102 (2015), Biologia, 69, 1644-1651.
[Ye 2013] Ye, M.; Liu, X.; Zhao, L. Production of a novel salt-tolerant L-glutaminase from Bacillus amyloliquefaciens using agro-industrial residues and its application in chinese soy sauce fermentation (2013), Biotechnology, 12, 25-35.
[Katt 2012] Katt, W.P.; Ramachandran, S.; Erickson, J.W.; Cerione, R.A. Dibenzophenanthridines as inhibitors of glutaminase C and cancer cell proliferation (2012), Mol. Cancer Ther., 11, 1269-1278.
[Lee 2014] Lee, Y.Z.; Yang, C.W.; Chang, H.Y.; Hsu, H.Y.; Chen, I.S.; Chang, H.S.; Lee, C.H.; Lee, J.C.; Kumar, C.R.; Qiu, Y.Q.; Chao, Y.S.; Lee, S.J. Discovery of selective inhibitors of glutaminase-2, which inhibit mTORC1, activate autophagy and inhibit proliferation in cancer cells (2014), Oncotarget, 5, 6087-6101.
[Thangavelu 2014] Thangavelu, K.; Chong, Q.Y.; Low, B.C.; Sivaraman, J. Structural basis for the active site inhibition mechanism of human kidney-type glutaminase (KGA) (2014), Sci. Rep., 4, 3827.
[Dutta 2015] Dutta, S.; Ghosh, S.; Pramanik, S. L-asparaginase and L-glutaminase from Aspergillus fumigatus WL002 Production and some physicochemical properties (2015), Appl. Biochem. Microbiol., 51, 425-431 .
[Bazaraa 2016] Bazaraa, W.; Alian, A.; El-Shimi, N.; Mohamed, R. Purification and characterization of extracellular glutaminase from Aspergillus oryzae NRRL 32567 (2016), Biocatal. Agricult. Biotechnol., 6, 76-81 .
[Desai 2016] Desai, S.; Chopra, S.; Hungund, B. Production, purification and characterization of L-glutaminase from Streptomyces sp. isolated from soil (2016), J. Appl. Pharm. Sci., 6, 100-105 .
[Abu-Tahon 2019] Abu-Tahon, M.A.; Isaac, G.S. Purification, characterization and anticancer efficiency of L-glutaminase from Aspergillus flavus (2019), J. Gen. Appl. Microbiol., 65, 284-292 .
[Xie 2016] Xie, C.; Jin, J.; Bao, X.; Zhan, W.H.; Han, T.Y.; Gan, M.; Zhang, C.; Wang, J. Inhibition of mitochondrial glutaminase activity reverses acquired erlotinib resistance in non-small cell lung cancer (2016), Oncotarget, 7, 610-621 .
[More 2018] More, S.; Swamy, R.; Mohan, N.; Navyashree, M.; Janardhan, B.; Niyonzima, F. Purification and characterization of anti-cancer L-glutaminase of Bacillus cereus strain LC13 (2018), Proc. Natl. Acad. Sci. India: Sect. B Biol. Sci., 88, 695-705 .
[Shah 2019] Shah, L.; Nadeem, M.; Khan, J.; Zeyadi, M.; Zamzami, M.; Mohammed, K. Recombinant L-glutaminase obtained from Geobacillus thermodenitrificans DSM-465 characterization and in silico elucidation of conserved structural domains (2019), RSC Adv., 9, 4258-4267 .
[Qiao 2019] Qiao, J.; Zhao, L.; Liu, L.; Qi, L. An L-glutaminase enzyme reactor based on porous bamboo sticks and its application in enzyme inhibitors screening (2019), Talanta, 205, 120126 .